Relations of Homo sapiens TCEA1 in Comparative Toxicogenomics Database, through Pathway Commons
Gene-to-gene relations here were derived automatically, often by joining two papers through a shared chemical. They need not mean that one gene acts on the other.

TCEA1 has its state changed by AQP7 [PMID 11972053, 32406909]; AQP9 [PMID 11972053, 19341753, 32406909]; AS3MT [PMID 28537708, 32406909]; CTSL [PMID 23968587, 32406909]; GSTO1 [PMID 16930657, 32406909]; OGA; PNP [PMID 12928150, 19248796, 32406909]; SLCO1B1 [PMID 16479312, 32406909].
TCEA1 is affected by 17beta-estradiol [PMID 20823114]; 5-azacytidine [PMID 20823114]; FR900359 [PMID 37730182]; Gold [PMID 25523186]; aflatoxin B1 [PMID 30157460]; all-trans-retinoic acid [PMID 33167477]; aristolochic acid A [PMID 33212167]; arsenite(3-) [PMID 32406909]; benzo[a]pyrene [PMID 27901495]; benzo[e]pyrene [PMID 30157460]; bis(2-ethylhexyl) phthalate [PMID 31163220]; bisphenol A [PMID 21786754, 25181051, 29275510, 30903817, 33221593, 34947998]; bucladesine [PMID 20823114]; caffeine [PMID 35688186]; copper(II) sulfate [PMID 19549813]; coumarin [PMID 35688186]; dicrotophos [PMID 28302478]; disodium selenite [PMID 24383545]; enzyme inhibitor [PMID 23301498]; fulvestrant [PMID 31601247]; genistein [PMID 26865667]; hydrogen peroxide [PMID 12419474]; ivermectin [PMID 32959892]; lamivudine [PMID 15784690]; medroxyprogesterone acetate [PMID 20823114].
TCEA1 is affected by methapyrilene [PMID 30157460]; perfluorononanoic acid [PMID 32588087]; perfluorooctanoic acid [PMID 26879310]; phenobarbital [PMID 19159669]; quercitrin [PMID 25193878]; ribonucleotide; sodium arsenite [PMID 28595984, 34032870]; sunitinib [PMID 31533062]; tert-butyl hydroperoxide [PMID 12419474]; versicolorin A [PMID 32106047]; zidovudine [PMID 15784690].
TCEA1 is in a complex with G3BP1.